SynGO synapse annotation of Grid1
GO-CAM causal activity model. Organism: Mus musculus.
Rationale: Authors show that NRXN1(SS4+) and NRXN3(SS4+) regulate NMDARs and AMPARs via the cerebellin-dependent activation of GluDs that transduce distinct presynaptic neurexin signals into different postsynaptic receptor responses. The Neurexin alternative splicing site 4 (SS4) is critical to these signaling pathways. Figure 1-2. Patch-clamp recordings demonstrated that the GluD1 (GRID1) deletion (Western blot proof of KO in fig. 1B) increased both the frequency and amplitude of spontaneous miniature EPSCs (Fig. 1e), and enhanced the AMPA/NMDA ratio of evoked EPSCs (Fig. 1f, g). This enhancement was due to an increase in the amplitude of AMPAR EPSCs (Fig. 1h) and a decrease in the amplitude of NMDAR-EPSCs (Fig. 1i). Figure 1-2. Deleted GluD1 in the subiculum of young mice also increased the mEPSC frequency and amplitude (Fig. 1k), and enhanced the AMPA/NMDA ratio at CA1→subiculum synapses (Fig. 1l). Figure 2: Similar to GluD1 deletion, CBLN2 deletion increases AMPARs and decreases NMDARs. Both regulatory mechanisms operate at the same synapses. Double GluD1/CBLN2 deletion showed that CBLN2 and GluD1 operate in a unitary CBLN2-GluD1 signalling pathway that increases NMDAR EPSCs and decreases AMPAR EPSCs at individual synapses. Regarding GluD1, authors conclude "Together, these data indicate that the GluD1 deletion did not impair synapse formation, but altered the postsynaptic AMPAR and NMDAR composition.". Experimental description: All mice described in this study were maintained on a hybrid C57BL/6/ SV129/CD1 (wild-type) background CRISPR-Cas9 knockin (KI) mice were obtained from Jackson Laboratory ( Jax stock no: 024858). To effect the GluD1 KO in neurons, sgRNAs (sequences: sgRNA1, 5'-GCCGACTCCATCATCCACAT-3'; sgRNA2, 5'-GTAACGCACTGGCATATCCA-3'; sgRNA3, 5'-GGCCAATAATCCGTTCCAGG-3'; sgRNA4, 5'-GAACGCAGCCAAGGACGACA-3'; sgRNA5, 5'-CTTCGAGGAGAACGCAGCCA-3') were cloned into lentiCRISPR v2 (Addgene plasmid: 52961), and CAS9-PuroR was replaced with mCherry. cre-eGFP and Δcre-eGFP DNA were cloned into the lentiviral plasmid FSW5,6 for cultured neuron studies.
Gene products: Grid1

Annotated activities:
1. activity of Grid1 [cell-based assay, knockout, patch-clamp recording: PMID 34135511]
   part of: regulation of postsynaptic membrane neurotransmitter receptor levels (occurs in glutamatergic synapse (part of hippocampal formation)) [PMID 34135511]